Adgra2 (MGI:MGI:1925810)
Organism: Mus musculus
Type: Gene Ontology causal activity model

Annotated activities:
- Adgra2 acts causally upstream of or within regulation of establishment of blood-brain barrier [PMID 21421844]
- Adgra2 acts causally upstream of or within angiogenesis [PMID 21421844]
- Adgra2 acts causally upstream of or within sprouting angiogenesis (occurs in forebrain) [PMID 23918385]
- Adgra2 acts causally upstream of or within positive regulation of endothelial cell migration [PMID 21421844]
- Adgra2 acts causally upstream of or within negative regulation of vascular endothelial growth factor signaling pathway [PMID 21421844]
Other statements:
- Adgra2 (located in cell surface (part of blood vessel endothelial cell)) [PMID 21421844]
- Adgra2 (located in plasma membrane) [PMID 11559528]